Relations of Homo sapiens BUD13 in PhosphoSitePlus, through Pathway Commons

BUD13 has its phosphorylation controlled by CHEK1 [PMID 18212344, 21851590, 25159151, 27251275]; RPS6KA2 [PMID 16674116, 16964243, 17081983, 18452278, 18669648, 19651622 and 37 more].